EC 6.2.1.5: succinate-CoA ligase (ADP-forming) (BRENDA) (part 2 of 3)
Reaction: ATP + succinate + CoA = ADP + phosphate + succinyl-CoA

Johnson, J.D.; Muhonen, W.W.; Lambeth, D.O. Characterization of the ATP- and GTP-specific succinyl-CoA synthetases in pigeon. The enzymes incorporate the same alpha-subunit (1998), J. Biol. Chem., 273, 27573-27579.
Organisms: Columba livia
Substrates and products: ATP + succinate + CoA <=> ADP + phosphate + succinyl-CoA
KM: 0.032 mM for CoA (pH 8.0, 30°C); 0.041 mM for succinyl-CoA (pH 8.0, 30°C); 0.055 mM for ATP (pH 8.0, 30°C); 0.25 mM for ADP (pH 8.0, 30°C); 0.72 mM for phosphate (pH 8.0, 30°C); 5.1 mM for succinate (pH 8.0, 30°C)
Specific activity: 6.61 µmol/min/mg
Source tissue: breast muscle
Subunits: alphaxbetay, x * 35000 + y * 42500, ATP-specific succinyl-CoA synthetase and GTP-specific succinyl-CoA synthetase incorporate the same alpha-subunit, SDS-PAGE
Molecular weight: 35000 Da (alphaxbetay, x * 35000 + y * 42500, ATP-specific succinyl-CoA synthetase and GTP-specific succinyl-CoA synthetase incorporate the same alpha-subunit, SDS-PAGE); 42500 Da (alphaxbetay, x * 35000 + y * 42500, ATP-specific succinyl-CoA synthetase and GTP-specific succinyl-CoA synthetase incorporate the same alpha-subunit, SDS-PAGE)
pI: 7.9 (isoelectric focusing)
Names used: A-SCS

Fraser, M.E.; James, M.N.G.; Bridger, W.A.; Wolodko, W.T. A detailed structural description of Escherichia coli succinyl-CoA synthetase (1999), J. Mol. Biol., 285, 1633-1653.
Organisms: Escherichia coli
Natural substrates and products: ADP + phosphate + succinyl-CoA -> ATP + succinate + CoA (the enzyme carries out the substrate-level phosphorylation in the citric acid cycle)
Subunits: tetramer
Crystal structure: detailed structural description
Names used: SCS

Bailey, D.L.; Fraser, M.E.; Bridger, W.A.; James, M.N.; Wolodko, W.T. A dimeric form of Escherichia coli succinyl-CoA synthetase produced by site-directed mutagenesis (1999), J. Mol. Biol., 285, 1655-1666.
Organisms: Escherichia coli
Natural substrates and products: ADP + phosphate + succinyl-CoA -> ATP + succinate + CoA (the enzyme carries out the substrate-level phosphorylation in the citric acid cycle)
Variants: E231betaA (activity of the mutant enzyme is equal to that of the wild-type enzyme, mutation fails to disrupt the tetrameric structure); E231betaW (strong decrease in activity); E231betaW/Q247betaW/E249betaW (strong decrease in activity); E29betaD/E33betaA/S36betaA (activity of the mutant enzyme is not significantly different from that of the wild-type enzyme, tetrameric structure remains intact); E33betaA/S36betaA (activity of the mutant enzyme is not significantly different from that of the wild-type enzyme, tetrameric structure remains intact); E33betaA/S36betaA/K66betaA (activity of the mutant enzyme is not significantly different from that of the wild-type enzyme, tetrameric structure remains intact); E4betaK/R14betaD//R70betaG/E231betaW/Q247betaW/E24 (strong decrease in activity); E74betaK (activity of the mutant enzyme is equal to that of the wild-type enzyme, mutation fails to disrupt the tetrameric structure); K66betaA (activity of the mutant enzyme is not significantly different from that of the wild-type enzyme, tetrameric structure remains intact); M156betaD/Y1258betaD/R161betaE/E162betaR (mutant enzyme with alphabeta-dimer subunit structure); Q247betaK (activity of the mutant enzyme is equal to that of the wild-type enzyme, mutation fails to disrupt the tetrameric structure); R14betaD (activity of the mutant enzyme is equal to that of the wild-type enzyme, mutation fails to disrupt the tetrameric structure); R14betaD/E231betA (activity of the mutant enzyme is equal to that of the wild-type enzyme, mutation fails to disrupt the tetrameric structure); R14betaD/R70betaG/E74betaK (activity of the mutant enzyme is equal to that of the wild-type enzyme, mutation fails to disrupt the tetrameric structure); R14betaD/R70betaG/E74betaK/E231betaA/Q247betaK (activity of the mutant enzyme is equal to that of the wild-type enzyme, mutation fails to disrupt the tetrameric structure); R29betaA/E33betaA/S36betaA/K66betaA (strong decrease in activity); R29betaD (activity of the mutant enzyme is not significantly different from that of the wild-type enzyme, tetrameric structure remains intact); R70betaG (activity of the mutant enzyme is equal to that of the wild-type enzyme, mutation fails to disrupt the tetrameric structure); R70betaG/E74betaK (activity of the mutant enzyme is equal to that of the wild-type enzyme, mutation fails to disrupt the tetrameric structure); R70betaG/E74betaK/Q247betaK (activity of the mutant enzyme is equal to that of the wild-type enzyme, mutation fails to disrupt the tetrameric structure)
Subunits: tetramer (2 * alpha + 2 * beta. The dimerization of the alphabeta-dimer is not a prerequisite for catalytic competency nor for alternating sites cooperativity in the tetramer)

Elpeleg, O.; Miller, C.; Hershkovitz, E.; Bitner-Glindzicz, M.; Bondi-Rubinstein, G.; Rahman, S.; Pagnamenta, A.; Eshhar, S.; Saada, A. Deficiency of the ADP-forming succinyl-CoA synthase activity is associated with encephalomyopathy and mitochondrial DNA depletion (2005), Am. J. Hum. Genet., 76, 1081-1086.
Organisms: Homo sapiens
Natural substrates and products: deficiency of the ADP-forming succinyl-CoA synthase activity is associated with encephalomyopathy and mitochondrial DNA depletion
Localisation: mitochondrion
Source tissue: muscle
Names used: ADP-forming succinyl-CoA synthase

Hidber, E.; Brownie, E.R.; Hayakawa, K.; Fraser, M.E. Participation of Cys123alpha of Escherichia coli succinyl-CoA synthetase in catalysis (2007), Acta Crystallogr. Sect. D, D63, 876-884.
Organisms: Escherichia coli
Substrates and products: ATP + succinate + CoA <=> ADP + phosphate + succinyl-CoA
KM: 0.07 mM for ATP (wild type enzyme, apparent value); 0.09 mM for ATP (mutant enzyme C123ALPHAV, apparent value); 0.1 mM for ATP (mutant enzyme C123ALPHAS, apparent value); 0.1 mM for ATP (mutant enzyme C123ALPHAT, apparent value); 0.18 mM for ATP (mutant enzyme C123ALPHAA, apparent value); 0.25 mM for succinate (wild type enzyme, apparent value); 0.71 mM for succinate (mutant enzyme C123ALPHAA, apparent value); 0.8 mM for succinate (mutant enzyme C123ALPHAS, apparent value); 1.3 mM for succinate (mutant enzyme C123ALPHAV, apparent value); 3.3 mM for succinate (mutant enzyme C123ALPHAT, apparent value); 4 mM for CoA (wild type enzyme, apparent value); 11 mM for CoA (mutant enzyme C123ALPHAS, apparent value); 17 mM for CoA (mutant enzyme C123ALPHAA, apparent value); 20 mM for CoA (mutant enzyme C123ALPHAV, apparent value); 29 mM for CoA (mutant enzyme C123ALPHAT, apparent value)
kcat: 0.3 s-1 for succinate (mutant enzyme C123ALPHAA, apparent value); 15.3 s-1 for succinate (mutant enzyme C123ALPHAV, apparent value); 29.25 s-1 for succinate (mutant enzyme C123ALPHAS, apparent value); 31 s-1 for succinate (mutant enzyme C123ALPHAT, apparent value); 35.38 s-1 for succinate (mutant enzyme C123ALPHAA, apparent value); 44.73 s-1 for succinate (wild type enzyme, apparent value)
Variants: C123ALPHAA (lower catalytic efficiency compared to the wild type enzyme); C123ALPHAS (lower catalytic efficiency compared to the wild type enzyme); C123ALPHAT (lower catalytic efficiency compared to the wild type enzyme); C123ALPHAV (lower catalytic efficiency compared to the wild type enzyme)
Names used: SCS; Succinyl-CoA synthetase

Joyce, M.A.; Brownie, E.R.; Hayakawa, K.; Fraser, M.E. Cloning, expression, purification, crystallization and preliminary X-ray analysis of Thermus aquaticus succinyl-CoA synthetase (2007), Acta Crystallogr. Sect. F, 63, 399-402.
Organisms: Thermus aquaticus
Substrates and products: ATP + succinate + CoA <=> ADP + phosphate + succinyl-CoA
Names used: SCS; Succinyl-CoA synthetase

Dacks, J.B.; Dyal, P.L.; Embley, T.M.; van der Giezen, M. Hydrogenosomal succinyl-CoA synthetase from the rumen-dwelling fungus Neocallimastix patriciarum; an energy-producing enzyme of mitochondrial origin (2006), Gene, 373, 75-82.
Organisms: Neocallimastix patriciarum
Protein: scsB (Q7Z940), scsA (Q7Z941) (scsB (Q7Z940): beta subunit; scsA (Q7Z941): alpha subunit)
Substrates and products: ATP + succinate + CoA <=> ADP + phosphate + succinyl-CoA
Localisation: mitochondrion
Molecular weight: 35500 Da (subunit alpha, theoretical value); 47100 Da (subunit beta, theoretical value)
pI: 8.7 (subunit beta, theoretical value); 9.6 (subunit alpha, theoretical value)
Names used: SCS; Succinyl-CoA synthetase

Shikata, K.; Fukui, T.; Atomi, H.; Imanaka, T. A novel ADP-forming succinyl-CoA synthetase in Thermococcus kodakaraensis structurally related to the archaeal nucleoside diphosphate-forming acetyl-CoA synthetases (2007), J. Biol. Chem., 282, 26963-26970.
Organisms: Thermococcus kodakarensis
Substrates and products: ATP + adipate + CoA <=> ADP + phosphate + adipyl-CoA (59% activity compared to succinate); ATP + butyrate + CoA <=> ADP + phosphate + butyryl-CoA (48% activity compared to succinate); ATP + glutarate + CoA <=> ADP + phosphate + glutaryl-CoA (121% activity compared to succinate); ATP + oxalate + CoA <=> ADP + phosphate + oxalyl-CoA (9% activity compared to succinate); ATP + propionate + CoA <=> ADP + phosphate + propionyl-CoA (10% activity compared to succinate); ATP + succinate + CoA <=> ADP + phosphate + succinyl-CoA
KM: 0.005 mM for ATP (at 55°C); 0.0077 mM for ADP (at 55°C); 0.06 mM for CoA (at 55°C); 1.4 mM for phosphate (at 55°C); 2.8 mM for succinate (at 55°C)
kcat: 20 s-1 for phosphate (at 55°C); 22 s-1 for ADP (at 55°C); 23 s-1 for ATP (at 55°C); 25 s-1 for CoA (at 55°C); 29 s-1 for succinate (at 55°C)
Specific activity: 0.18 µmol/min/mg (cell extract); 39.4 µmol/min/mg (after 221fold purification)
Subunits: heterotetramer (2 * 50000 + 2 * 27000, gel filtration)
Molecular weight: 27000 Da (SDS-PAGE, beta subunit); 50000 Da (SDS-PAGE, alpha subunit); 160000 Da (circa 160000 Da, gel filtration)
pH optimum: 6.5
Temperature optimum: 75-80 °C
Cloning: expressed in Escherichia coli BL21-CodonPlus(DE3)-RIL cells
Purification: Resource Q column chromatography, Resource ISO column chromatography, and Superdex 200 HR 10/30 gel filtration
Names used: ADP-forming succinyl-CoA synthetase; SCS

Solow, B.; Bischoff, K.M.; Zylka, M.J.; Kennelly, P.J. Archael phosphoproteins. Identification of a hexosephosphate mutase and the alpha-subunit of succinyl-CoA synthetase in the extreme acidothermophile Sulfolobus solfataricus (1998), Protein Sci., 7, 105-111.
Organisms: Saccharolobus solfataricus
Substrates and products: ATP + succinate + CoA -> ADP + phosphate + succinyl-CoA
Metals and ions: Mg2+ (required for activity); Mn2+ (can replace Mg2+ as a cofactor)
Post-translational modification: phosphoprotein
Subunits: heterodimer
Molecular weight: 35000 Da (alpha-subunit, SDS-PAGE)
Purification: Dyematrex Blue A column chromatography and DE-52 cellulose chromatography
Names used: Succinyl-CoA synthetase

Fleige, T.; Pfaff, N.; Gross, U.; Bohne, W. Localisation of gluconeogenesis and tricarboxylic acid (TCA)-cycle enzymes and first functional analysis of the TCA cycle in Toxoplasma gondii (2008), Int. J. Parasitol., 38, 1121-1132.
Organisms: Toxoplasma gondii
Protein: succ (Q1KSE5) (gene scsB)
Natural substrates and products: ATP + succinate + CoA -> ADP + phosphate + succinyl-CoA
Cofactors: ATP
Metals and ions: Mg2+
Localisation: membrane; mitochondrion
Source tissue: bradyzoite; quantitative expression analysis in in tachyzoites and in vitro bradyzoites, overview; tachyzoite
Cloning: gene scsB, DNA and amino acid sequence determination and analysis, quantitative expression analysis in in tachyzoites and in vitro bradyzoites, overview
Names used: ScsB; Succinyl-CoA synthetase; succinyl-CoA-synthetase (ATP)

Mullins, E.A.; Francois, J.A.; Kappock, T.J. A specialized citric acid cycle requiring succinyl-coenzyme A (CoA):acetate CoA-transferase (AarC) confers acetic acid resistance on the acidophile Acetobacter aceti (2008), J. Bacteriol., 190, 4933-4940.
Organisms: Acetobacter aceti
Protein: B3EY95 (strains 1023 and DSM 2002, aarABC region, gene aarC)
Reaction and mechanism: ATP + succinate + CoA = ADP + phosphate + succinyl-CoA (reaction mechanism, Glu435 is a key active site residue, overview. Class I CoA-transferases first bind the acyl-CoA substrate, forming a carboxylate product and an enzyme-CoA thioester intermediate, which accounts for the observed ping-pong kinetics and susceptibility to borohydride inactivation)
Natural substrates and products: ATP + succinate + CoA <=> ADP + phosphate + succinyl-CoA (AarC is succinyl-CoA:acetate CoA-transferase, which replaces succinyl-CoA synthetase in a variant CAC, this new bypass appears to reduce metabolic demand for free CoA, reliance upon nucleotide pools, and the likely effect of variable cytoplasmic pH upon CAC flux, the enzyme is required for the citric acid cycle, overview)
Substrates and products: ATP + acetate + CoA <=> ADP + phosphate + acetyl-CoA; ATP + succinate + CoA <=> ADP + phosphate + succinyl-CoA
Cofactors: ATP
Metals and ions: Mg2+
Inhibitors (-): Borohydride (inactivation, in the presence of acetyl-CoA causes near-complete loss of enzyme activity consistent with the reduction of the glutamyl-CoA thioester intermediate to 5-hydroxynorvaline, in absence of acetyl-CoA only partial inactivation, 71% activity relative to a control, occurs)
KM: kinetic analysis, parameters at different conditions, overview; 0.0221 mM for succinyl-CoA (pH 8.0, 25°C); 0.0223 mM for acetyl-CoA (pH 8.0, 25°C); 0.9 mM for succinate (pH 8.0, 25°C); 70 mM for acetate (pH 8.0, 25°C)
kcat: 70.9 s-1 for succinate (pH 8.0, 25°C); 75.2 s-1 for acetyl-CoA (pH 8.0, 25°C); 201 s-1 for succinyl-CoA (pH 8.0, 25°C); 280 s-1 for acetate (pH 8.0, 25°C)
Specific activity: 0.053 µmol/min/mg (strain 2002, reverse reaction); 0.083 µmol/min/mg (strain 1023, reverse reaction); 0.114 µmol/min/mg (strain 2002, forward reaction); 0.17 µmol/min/mg (strain 1023, forward reaction)
Subunits: x * 55846, recombinant enzyme, x * 55832, recombinant, borohydride-treated enzyme
Molecular weight: 55832 Da (x * 55846, recombinant enzyme, x * 55832, recombinant, borohydride-treated enzyme); 55846 Da (x * 55846, recombinant enzyme, x * 55832, recombinant, borohydride-treated enzyme)
pH optimum: 8 (assay at)
Temperature optimum: 25 °C (assay at)
Cloning: gene aarC, DNA and amino acid sequence determination and analysis, expression analysis, overexpression as soluble His6-tagged enzyme in Escherichia coli
Purification: recombinant His6-tagged enzyme from Escherichia coli by ammonium sulfate fractionation and metal affinity chromatography
Names used: AarC; AarC is predicted to be a class I CoAtransferase; SCACT; succinyl-CoA:acetate CoA-transferase; succinyl-coenzyme A:acetate CoA-transferase

Ostergaard, E. Disorders caused by deficiency of succinate-CoA ligase (2008), J. Inherit. Metab. Dis., 31, 226-229.
Organisms: Homo sapiens
Protein: SUCLG1 (P53597), SUCLA2 (Q9P2R7) (gene SUCLA1 encodes the alpha-subunit and gene SUCLA2 encodes the catalytic beta-subunit; SUCLG1 (P53597): alpha-subunit; SUCLA2 (Q9P2R7): beta-subunit)
Natural substrates and products: ATP + succinate + CoA <=> ADP + phosphate + succinyl-CoA; ATP + succinate + CoA -> ADP + phosphate + succinyl-CoA (the enzyme is part of the Krebs cycle); succinate-CoA ligase catalyses the reversible conversion of succinyl-CoA and ADP or GDP to succinate and ATP or GTP, cf. GTP-specific succinate:CoA ligase, EC 6.2.1.4
Substrates and products: ATP + succinate + CoA -> ADP + phosphate + succinyl-CoA
Cofactors: ADP; ATP
Metals and ions: Mg2+
Function: malfunction (in patients with enzyme mutations, muscle histology shows severe lipid accumulation, and a marked type I fibre predominance is found, with an increased variability in fibre diameter. mtDNA depletion in succinate-CoA ligase deficiency)
Localisation: mitochondrial matrix; mitochondrion
Source tissue: brain; brain (high level); fibroblast; heart (high level); the enzyme is preferably expressed in catabolic tissues; skeletal muscle; skeletal muscle (high level)
Variants: patients with SUCLA2 mutations are expected to retain the activity of G-SUCL, and only the ATP production is expected to be compromised. In addition, in patients with SUCLA2 mutations, no liver symptoms are reported. The lactate level in patients with SUCLA2 mutations is normal or moderately elevated, phenotype, overview; naturally occuring mutations g.32720del43ins5 and IVS4+1G>A cause succinate-CoA ligase deficiency
Subunits: heterodimer (the enzyme is composed of an alpha subunit, encoded by SUCLG1, and a beta subunit, encoded by either SUCLA2 or SUCLG2. The alpha-subunit forms a heterodimer with either of its beta-subunits, resulting in an ADP-forming succinate-CoA ligase, EC 6.2.1.5, and a GDP-forming succinate-CoA ligase, EC 6.2.1.4, respectively)
Names used: A-SUCL; ADP-forming SUCL; succinate-CoA ligase; SUCL

Gao, L.; Fei, H.; Connors, N.C.; Zhang, J.; Levitan, I.B. Drosophila ortholog of succinyl-CoA synthetase {beta} subunit: a novel modulator of Drosophila KCNQ channels (2008), J. Neurophysiol., 99, 2736-2740.
Organisms: Drosophila melanogaster
Protein: gene CG11963
Natural substrates and products: ATP + acetate + CoA -> ADP + phosphate + acetyl-CoA; a Drosophila orthologue of succinyl-CoA synthetase beta-subunit is a modulator of Drosophila KCNQ channels responsible for slowly activating potassium currents in heart, brain, and other tissues, direct interaction with the intracellular C-terminal tail KCNQ channel, overview
Cofactors: ATP
Metals and ions: Mg2+
Cloning: gene CG11963, expression as GST-tagged enzyme in Escherichia coli strain BL21(DE3), interaction analysis of Myc-tagged CG11963 and FLAG-tagged dKCNQ using the yeast two-hybrid system
Names used: CG11963; Succinyl-CoA synthetase

Hamblin, K.; Standley, D.M.; Rogers, M.B.; Stechmann, A.; Roger, A.J.; Maytum, R.; van der Giezen, M. Localization and nucleotide specificity of Blastocystis succinyl-CoA synthetase (2008), Mol. Microbiol., 68, 1395-1405.
Organisms: Blastocystis sp.
Protein: human isolate, strain DMP/02-328, ATCC 50177
Natural substrates and products: ATP + acetate + CoA <=> ADP + phosphate + acetyl-CoA (Blastocystis succinyl-CoA synthetase is a tricarboxylic acid cycle enzyme that conserves energy by substrate-level phosphorylation. In the absence of a classic mitochondrial electron transport chain, it is likely to be one of the main ATP producing enzymes in this parasite)
Substrates and products: ATP + acetate + CoA <=> ADP + phosphate + acetyl-CoA (Blastocystis SCS is ATP-specific, while both ATP and GTP fit into the Blastocystis SCS active site, GTP is destabilizes by electrostatic dipole interactions with Lys42 and Lys110, the side-chains of which lie outside the nucleotide-binding cavity, an electrostatic gatekeeper controls which ligands can enter the binding site, overview; product: three reaction steps in the reverse direction: 1. formation of a non-covalent enzyme-succinyl-phosphate complex and cocomitant release of CoA, 2. formation of a covalent phosphoryl-enzyme intermediate with the release of succinate, and 3. phosphorylation of ADP forming ATP)
Cofactors: ATP (specific for, while both ATP and GTP fit into the Blastocystis SCS active site, GTP is destabilized by electrostatic dipole interactions with Lys42 and Lys110, the side-chains of which lie outside the nucleotide-binding cavity, flexible docking and molecular dynamics simulations, overview)
Metals and ions: Mg2+
Localisation: the enzyme is located in a mitochondrion-like organelle
Subunits: dimer (2 * 32500, alphabeta, SDS-PAGE, 1 * 33400, alpha-subunit, + 1 * 45100, beta-subunit, sequence calculation); homology modelling using pig SCS, PDB code 2fp4, induced-fit docking calculations and molecular dynamics simulations, overview
Molecular weight: 32500 Da (2 * 32500, alphabeta, SDS-PAGE, 1 * 33400, alpha-subunit, + 1 * 45100, beta-subunit, sequence calculation); 33400 Da (2 * 32500, alphabeta, SDS-PAGE, 1 * 33400, alpha-subunit, + 1 * 45100, beta-subunit, sequence calculation); 45100 Da (2 * 32500, alphabeta, SDS-PAGE, 1 * 33400, alpha-subunit, + 1 * 45100, beta-subunit, sequence calculation)
pH optimum: 7.4 (assay at)
Temperature optimum: 30 °C (assay at)
pI: 8.47 (beta-subunit, sequence calculation); 9.34 (alpha-subunit, sequence calculation)
Cloning: alpha and beta subunits, expression of His-tagged proteins in Escherichia coli strain BL21(DE3), phylogenetic analysis of SCS subunits
Purification: recombinant His-tagged proteins from Escherichia coli strain BL21(DE3) by nickel affinity chromatography and gel filtration
Names used: SCS; Succinyl-CoA synthetase

Phillips, D.; Aponte, A.M.; French, S.A.; Chess, D.J.; Balaban, R.S. Succinyl-CoA synthetase is a phosphate target for the activation of mitochondrial metabolism (2009), Biochemistry, 48, 7140-7149.
Organisms: Sus scrofa
Activators (+): phosphate (binds the porcine heart SCS alpha-subunit in a noncovalent manner and enhances its enzymatic activity. The ability of SCS alpha-subunit to retain its phosphate in SDS-PAGE is unique over the entire mitochondrial proteome. Phosphate in millimolar concentrations induces activation of SCS by more than 2fold)
Localisation: mitochondrion
Source tissue: heart

Miller, C.; Wang, L.; Ostergaard, E.; Dan, P.; Saada, A. The interplay between SUCLA2, SUCLG2, and mitochondrial DNA depletion (2011), Biochim. Biophys. Acta, 1812, 625-629.
Organisms: Homo sapiens
Protein: gene SUCLG2
Function: malfunction (knockdown of SUCLG2 by shRNA in both SUCLA2-related mitochondrial DNA depletion syndrome patient and control fibroblasts results in a significant decrease in mtDNA amount, decreased NDPK and cytochrome c oxidase activities, and a marked growth impairment, phenotype, overview); the GDP-dependent isozyme SUCLG2 can complement the SUCLA2-related mitochondrial DNA depletion syndrome, a result of mutations in the beta subunit of the ADP-dependent isoform SUCLA2, EC 6.2.1.4; physiological function (SUCLG2, to a higher degree than SUCLA2, EC 6.2.1.4, is crucial for mtDNA maintenance involving mitochondrial NDPK)
Localisation: mitochondrion
Source tissue: fibroblast (primary)
Variants: the GDP-dependent isozyme SUCLG2 can complement the SUCLA2-related mitochondrial DNA depletion syndrome, a result of mutations in the beta subunit of the ADP-dependent isoform SUCLA2, EC 6.2.1.4
Cloning: gene SUCLG2, DNA and amino acid sequence determination and analysis, semi quantitative RT-PCR expression analysis
Names used: SCS; succinyl-CoA synthase

Schuermann, M.; Wuebbeler, J.H.; Grote, J.; Steinbuechel, A. Novel reaction of succinyl coenzyme A (succinyl-CoA) synthetase: activation of 3-sulfinopropionate to 3-Sulfinopropionyl-CoA in Advenella mimigardefordensis strain DPN7T during degradation of 3,3-dithiodipropionic acid (2011), J. Bacteriol., 193, 3078-3089.
Organisms: Advenella mimigardefordensis, Advenella mimigardefordensis DPN7T
Protein: sucCD (B3TZD8), sucD (B3TZD9) (sucCD (B3TZD8): subunit beta; i.e. Tetrathiobacter mimigardefordensis, gene SucCDAm; sucD (B3TZD9): subunit alpha; i.e. Tetrathiobacter mimigardefordensis, gene SucCDAm) [Advenella mimigardefordensis, Advenella mimigardefordensis DPN7T]
Natural substrates and products: ATP + succinate + CoA -> ADP + phosphate + succinyl-CoA (SucCDAm is unspecific regarding ATP or GTP) [Advenella mimigardefordensis, Advenella mimigardefordensis DPN7T]
Substrates and products: ATP + 3-sulfinopropionate + CoA -> ADP + phosphate + 3-sulfinopropionyl-CoA (SucCDAm is unspecific regarding ATP or GTP; product: determination of 3-sulfinopropionyl-CoA structure by using liquid chromatography-electrospray ionization-mass spectrometry) [Advenella mimigardefordensis]; ATP + itaconate + CoA -> ADP + phosphate + itaconyl-CoA (SucCDAm is unspecific regarding ATP or GTP) [Advenella mimigardefordensis]; ATP + succinate + CoA -> ADP + phosphate + succinyl-CoA (succinate is the best substrate, SucCDAm is unspecific regarding ATP or GTP) [Advenella mimigardefordensis]
Cofactors: ATP (SucCDAm is unspecific regarding ATP or GTP) [Advenella mimigardefordensis]
Metals and ions: Mg2+ (SucCDAm is Mg2+- or Mn2+-dependent) [Advenella mimigardefordensis]; Mn2+ (SucCDAm is Mg2+- or Mn2+-dependent) [Advenella mimigardefordensis]
KM: 0.045 mM for CoA (pH 7.4, 30°C, recombinant sucCD) [Advenella mimigardefordensis]; 0.083 mM for ATP (pH 7.4, 30°C, recombinant sucCD) [Advenella mimigardefordensis]; 0.143 mM for succinate (pH 7.4, 30°C, recombinant sucCD) [Advenella mimigardefordensis]; 0.448 mM for Itaconate (pH 7.4, 30°C, recombinant sucCD) [Advenella mimigardefordensis]; 0.818 mM for Itaconate (pH 7.4, 30°C, recombinant sucCD) [Advenella mimigardefordensis]
Variants: transposon mutagenesis and deletion of gene sucCD, accumulation of 3SP during 3,3'-dithiodipropionic acid degradation occurs in Tn5::mob-induced mutants of Advenella mimigardefordensis strain DPN7T disrupted in sucCD and in the defined deletion mutant Advenella mimigardefordensis DELTAsucCD [Advenella mimigardefordensis]
pH optimum: 7.4 (assay at) [Advenella mimigardefordensis]
Temperature optimum: 30 °C (assay at) [Advenella mimigardefordensis]
Cloning: gene sucCD, DNA and amino acid sequence determination and analysis, expression in Escherichia coli strain BL21(DE3)/pLysS [Advenella mimigardefordensis]
Purification: recombinant soluble enzyme from Escherichia coli strain BL21(DE3)/pLysS by anion exchange chromatography [Advenella mimigardefordensis]
Names used: SucCDAm [Advenella mimigardefordensis]; Succinyl coenzyme A synthetase [Advenella mimigardefordensis]; Succinyl-CoA synthetase [Advenella mimigardefordensis]

Nolte, J.C.; Schuermann, M.; Schepers, C.L.; Vogel, E.; Wuebbeler, J.H.; Steinbuechel, A. Novel characteristics of succinate coenzyme A (succinate-CoA) ligases: conversion of malate to malyl-CoA and CoA-thioester formation of succinate analogues in vitro (2014), Appl. Environ. Microbiol., 80, 166-176.
Organisms: Advenella mimigardefordensis, Advenella mimigardefordensis DPN7, Alcanivorax borkumensis, Alcanivorax borkumensis SK2, Escherichia coli K-12, Escherichia coli K-12 BL21
Protein: sucD (W0PAN5), sucC (W0PFR9) (sucD (W0PAN5): alpha-subunit; gene sucCD; sucC (W0PFR9): beta-subunit; gene sucCD) [Advenella mimigardefordensis, Advenella mimigardefordensis DPN7]; sucC (Q0VPF7), sucD (Q0VPF8) (sucC (Q0VPF7): beta-subunit; gene sucCD; sucD (Q0VPF8): alpha-subunit; gene sucCD) [Alcanivorax borkumensis, Alcanivorax borkumensis SK2]; sucC (P0A836), sucD (P0AGE9) (sucC (P0A836): beta-subunit; gene sucCD; sucD (P0AGE9): alpha-subunit; gene sucCD) [Escherichia coli K-12, Escherichia coli K-12 BL21]
Natural substrates and products: ATP + itaconate + CoA <=> ADP + phosphate + itaconyl-CoA [Escherichia coli K-12, Advenella mimigardefordensis, Alcanivorax borkumensis, Alcanivorax borkumensis SK2, Advenella mimigardefordensis DPN7, Escherichia coli K-12 BL21]; ATP + succinate + CoA <=> ADP + phosphate + succinyl-CoA [Advenella mimigardefordensis, Alcanivorax borkumensis, Alcanivorax borkumensis SK2, Advenella mimigardefordensis DPN7]; ATP + succinate + CoA <=> ADP + phosphate + succinyl-CoA (ATP is the preferred cosubstrate) [Escherichia coli K-12, Escherichia coli K-12 BL21]
Substrates and products: ATP + 3-sulfinopropionate + CoA <=> ADP + phosphate + 3-sulfinopropionyl-CoA [Escherichia coli K-12, Advenella mimigardefordensis, Advenella mimigardefordensis DPN7, Escherichia coli K-12 BL21]; ATP + D-malate + CoA <=> ADP + phosphate + D-malyl-CoA [Escherichia coli K-12, Advenella mimigardefordensis, Alcanivorax borkumensis, Alcanivorax borkumensis SK2, Advenella mimigardefordensis DPN7]; ATP + L-malate + CoA <=> ADP + phosphate + L-malyl-CoA [Escherichia coli K-12, Advenella mimigardefordensis, Alcanivorax borkumensis, Alcanivorax borkumensis SK2]; GTP + succinate + CoA <=> GDP + phosphate + succinyl-CoA [Escherichia coli K-12, Escherichia coli K-12 BL21]; substrate specificity, overview. Besides the preference for the physiological substrates succinate, itaconate, ATP, and CoA, high enzyme activity is additionally determined for both enantiomeric forms of malate, amounting to 10-21% of the activity with succinate, strong resemblance of SucCD to L-malate-CoA ligase, EC 6.2.1.9. No activity with sulfosuccinate, mercaptosuccinate, tartrate, acetate, butyrate, propionate, levulinate, valerate, malonate, glutarate, adipate, 3-sulfinopropionate, fumarate, maleate, and 2,2'-thiodiacetate [Advenella mimigardefordensis, Advenella mimigardefordensis DPN7]; substrate specificity, overview. Besides the preference for the physiological substrates succinate, itaconate, ATP, and CoA, high enzyme activity is additionally determined for both enantiomeric forms of malate, amounting to 10-21% of the activity with succinate, strong resemblance of SucCD to L-malate-CoA ligase, EC 6.2.1.9. No activity with sulfosuccinate, mercaptosuccinate, tartrate, acetate, butyrate, propionate, levulinate, valerate, malonate, glutarate, adipate, fumarate, maleate, and 2,2'-thiodiacetate [Alcanivorax borkumensis, Alcanivorax borkumensis SK2]; the enzyme is able to use ATP as well as GTP as a cosubstrate, cf. EC 6.2.1.4, substrate specificity, overview. Besides the preference for the physiological substrates succinate, itaconate, ATP, and CoA, high enzyme activity is additionally determined for both enantiomeric forms of malate, amounting to 10-21% of the activity with succinate, strong resemblance of SucCD to L-malate-CoA ligase, EC 6.2.1.9. No activity with sulfosuccinate, mercaptosuccinate, tartrate, acetate, butyrate, propionate, levulinate, valerate, malonate, glutarate, adipate, fumarate, maleate, and 2,2'-thiodiacetate [Escherichia coli K-12, Escherichia coli K-12 BL21]; the enzyme is able to use ATP as well as GTP as a cosubstrate, cf. EC 6.2.1.4. substrate specificity, overview. Besides the preference for the physiological substrates succinate, itaconate, ATP, and CoA, high enzyme activity is additionally determined for both enantiomeric forms of malate, amounting to 10-21% of the activity with succinate, strong resemblance of SucCD to L-malate-CoA ligase, EC 6.2.1.9. No activity with sulfosuccinate, mercaptosuccinate, tartrate, acetate, butyrate, propionate, levulinate, valerate, malonate, glutarate, adipate, fumarate, maleate, and 2,2'-thiodiacetate [Escherichia coli K-12, Escherichia coli K-12 BL21]
Cofactors: ADP [Escherichia coli K-12, Advenella mimigardefordensis, Alcanivorax borkumensis]; ATP [Escherichia coli K-12, Advenella mimigardefordensis, Alcanivorax borkumensis]; GDP [Escherichia coli K-12]; GTP [Escherichia coli K-12]
KM: 0.004 mM for CoA (recombinant enzyme, pH 7.4, 30°C) [Alcanivorax borkumensis]; 0.037 mM for CoA (recombinant enzyme, pH 7.4, 30°C) [Advenella mimigardefordensis]; 0.055 mM for ATP (recombinant enzyme, pH 7.4, 30°C) [Escherichia coli K-12]; 0.058 mM for CoA (recombinant enzyme, pH 7.4, 30°C) [Escherichia coli K-12]; 0.141 mM for succinate (recombinant enzyme, pH 7.4, 30°C) [Escherichia coli K-12]; 0.157 mM for succinate (recombinant enzyme, pH 7.4, 30°C) [Alcanivorax borkumensis]; 0.182 mM for succinate (recombinant enzyme, pH 7.4, 30°C) [Advenella mimigardefordensis]; 0.201 mM for ATP (recombinant enzyme, pH 7.4, 30°C) [Advenella mimigardefordensis]; 0.241 mM for ATP (recombinant enzyme, pH 7.4, 30°C) [Alcanivorax borkumensis]; 0.351 mM for Itaconate (recombinant enzyme, pH 7.4, 30°C) [Advenella mimigardefordensis]; 0.475 mM for Itaconate (recombinant enzyme, pH 7.4, 30°C) [Escherichia coli K-12]; 1.5-2 mM for 3-sulfinopropionate (recombinant enzyme, pH 7.4, 30°C) [Escherichia coli K-12]; 1.509 mM for Itaconate (recombinant enzyme, pH 7.4, 30°C) [Alcanivorax borkumensis]; 2.558 mM for L-malate (recombinant enzyme, pH 7.4, 30°C) [Escherichia coli K-12]; 2.964 mM for 3-sulfinopropionate (recombinant enzyme, pH 7.4, 30°C) [Advenella mimigardefordensis]; 3.095 mM for L-malate (recombinant enzyme, pH 7.4, 30°C) [Advenella mimigardefordensis]; 3.27 mM for L-malate (recombinant enzyme, pH 7.4, 30°C) [Alcanivorax borkumensis]; 3.588 mM for D-malate (recombinant enzyme, pH 7.4, 30°C) [Advenella mimigardefordensis]; 3.635 mM for D-malate (recombinant enzyme, pH 7.4, 30°C) [Escherichia coli K-12]; 4.243 mM for D-malate (recombinant enzyme, pH 7.4, 30°C) [Alcanivorax borkumensis]
kcat: 0.2 s-1 for 3-sulfinopropionate (recombinant enzyme, pH 7.4, 30°C) [Escherichia coli K-12, Advenella mimigardefordensis]; 0.5 s-1 for Itaconate (recombinant enzyme, pH 7.4, 30°C) [Alcanivorax borkumensis]; 1.1 s-1 for L-malate (recombinant enzyme, pH 7.4, 30°C) [Alcanivorax borkumensis]; 1.2 s-1 for D-malate (recombinant enzyme, pH 7.4, 30°C) [Escherichia coli K-12]; 1.5 s-1 for Itaconate (recombinant enzyme, pH 7.4, 30°C) [Escherichia coli K-12]; 1.6 s-1 for CoA (recombinant enzyme, pH 7.4, 30°C) [Alcanivorax borkumensis]; 1.7 s-1 for D-malate (recombinant enzyme, pH 7.4, 30°C) [Alcanivorax borkumensis]; 1.8 s-1 for L-malate (recombinant enzyme, pH 7.4, 30°C) [Escherichia coli K-12]; 2.1 s-1 for D-malate (recombinant enzyme, pH 7.4, 30°C) [Advenella mimigardefordensis]; 2.6 s-1 for L-malate (recombinant enzyme, pH 7.4, 30°C) [Advenella mimigardefordensis]; 2.7 s-1 for succinate (recombinant enzyme, pH 7.4, 30°C) [Alcanivorax borkumensis]; 3.6 s-1 for ATP (recombinant enzyme, pH 7.4, 30°C) [Alcanivorax borkumensis]; 5.3 s-1 for Itaconate (recombinant enzyme, pH 7.4, 30°C) [Advenella mimigardefordensis]; 14.3 s-1 for succinate (recombinant enzyme, pH 7.4, 30°C) [Escherichia coli K-12]; 19.6 s-1 for ATP (recombinant enzyme, pH 7.4, 30°C) [Escherichia coli K-12]; 26.7 s-1 for CoA (recombinant enzyme, pH 7.4, 30°C) [Escherichia coli K-12]; 31.1 s-1 for succinate (recombinant enzyme, pH 7.4, 30°C) [Advenella mimigardefordensis]; 40.3 s-1 for CoA (recombinant enzyme, pH 7.4, 30°C) [Advenella mimigardefordensis]; 58.8 s-1 for ATP (recombinant enzyme, pH 7.4, 30°C) [Advenella mimigardefordensis]
kcat/KM: 0.1 mM-1 s-1 for 3-sulfinopropionate (recombinant enzyme, pH 7.4, 30°C) [Escherichia coli K-12]; 0.3 mM-1 s-1 for L-malate (recombinant enzyme, pH 7.4, 30°C) [Alcanivorax borkumensis]; 0.3 mM-1 s-1 for D-malate (recombinant enzyme, pH 7.4, 30°C) [Escherichia coli K-12]; 0.4 mM-1 s-1 for D-malate (recombinant enzyme, pH 7.4, 30°C) [Alcanivorax borkumensis]; 0.6 mM-1 s-1 for D-malate (recombinant enzyme, pH 7.4, 30°C) [Advenella mimigardefordensis]; 0.7 mM-1 s-1 for L-malate (recombinant enzyme, pH 7.4, 30°C) [Escherichia coli K-12]; 0.8 mM-1 s-1 for L-malate (recombinant enzyme, pH 7.4, 30°C) [Advenella mimigardefordensis]; 1 mM-1 s-1 for 3-sulfinopropionate (recombinant enzyme, pH 7.4, 30°C) [Advenella mimigardefordensis]; 3.1 mM-1 s-1 for Itaconate (recombinant enzyme, pH 7.4, 30°C) [Alcanivorax borkumensis]; 3.3 mM-1 s-1 for Itaconate (recombinant enzyme, pH 7.4, 30°C) [Escherichia coli K-12]; 14.8 mM-1 s-1 for ATP (recombinant enzyme, pH 7.4, 30°C) [Alcanivorax borkumensis]; 15.1 mM-1 s-1 for Itaconate (recombinant enzyme, pH 7.4, 30°C) [Advenella mimigardefordensis]; 17.2 mM-1 s-1 for succinate (recombinant enzyme, pH 7.4, 30°C) [Alcanivorax borkumensis]; 101.4 mM-1 s-1 for succinate (recombinant enzyme, pH 7.4, 30°C) [Escherichia coli K-12]; 171.1 mM-1 s-1 for succinate (recombinant enzyme, pH 7.4, 30°C) [Advenella mimigardefordensis]; 292.5 mM-1 s-1 for ATP (recombinant enzyme, pH 7.4, 30°C) [Advenella mimigardefordensis]; 354.4 mM-1 s-1 for ATP (recombinant enzyme, pH 7.4, 30°C) [Escherichia coli K-12]; 372.3 mM-1 s-1 for CoA (recombinant enzyme, pH 7.4, 30°C) [Alcanivorax borkumensis]; 461.3 mM-1 s-1 for CoA (recombinant enzyme, pH 7.4, 30°C) [Escherichia coli K-12]; 1100 mM-1 s-1 for CoA (recombinant enzyme, pH 7.4, 30°C) [Advenella mimigardefordensis]
Specific activity: 1-2 µmol/min/mg (purified recombinant enzyme, pH 7.4, 30°C, succinyl-CoA/ADP formation) [Advenella mimigardefordensis]; 4.14 µmol/min/mg (purified recombinant enzyme, pH 7.4, 30°C, succinyl-CoA/ADP formation) [Alcanivorax borkumensis]; 18.6 µmol/min/mg (purified recombinant enzyme, pH 7.4, 30°C, succinyl-CoA/ADP formation) [Escherichia coli K-12]
Function: evolution (malate-CoA ligases and succinate-CoA ligases might have the same evolutionary origin) [Escherichia coli K-12]
pH optimum: 7.4 (assay at) [Escherichia coli K-12, Advenella mimigardefordensis, Alcanivorax borkumensis]
Temperature optimum: 30 °C (assay at) [Escherichia coli K-12, Advenella mimigardefordensis, Alcanivorax borkumensis]
Cloning: gene sucCD, expression in Escherichia coli strain BL21(DE3)-pLysS [Escherichia coli K-12, Advenella mimigardefordensis]; gene sucCD, expression of C-terminally His-tagged enzyme in Escherichia coli strain BL21(DE3)-pLysS [Alcanivorax borkumensis]
Purification: recombinant C-terminally His-tagged enzyme 1.55fold from Escherichia coli strain BL21(DE3)-pLysS by nickel affinity chromatography [Alcanivorax borkumensis]; recombinant enzyme 1.07fold from Escherichia coli strain BL21(DE3)-pLysS by two different steps of anion exchange chromatography and affinity chromatography [Advenella mimigardefordensis]; recombinant enzyme 1.47fold from Escherichia coli strain BL21(DE3)-pLysS by anion exchange and affinity chromatography [Escherichia coli K-12]
Names used: SucCD [Escherichia coli K-12, Advenella mimigardefordensis, Alcanivorax borkumensis]; succinate coenzyme A ligase [Escherichia coli K-12, Advenella mimigardefordensis, Alcanivorax borkumensis]; succinate-CoA ligase [Escherichia coli K-12, Advenella mimigardefordensis, Alcanivorax borkumensis]